1-deoxy-D-xylulose 5-phosphate biosynthesis in Neisseria meningitidis serogroup A / serotype 4A (strain DSM 15465 / Z2491)

Class: Metabolic intermediate biosynthesis

Sub-pathway: 1-deoxy-D-xylulose 5-phosphate from D-glyceraldehyde 3-phosphate and pyruvate
Step 1 of 1: 1-deoxy-D-xylulose-5-phosphate synthase, gene dxs (NMA0589), UniProt Q9JW13, EC 2.2.1.7
  D-glyceraldehyde 3-phosphate + pyruvate + H(+) = 1-deoxy-D-xylulose 5-phosphate + CO2 [RHEA:12605]
  Cofactors: Mg(2+), thiamine diphosphate
  Evidence for the pathway: by sequence model
